Nebacumab (USAN/INN)
KEGG drug D05126
Also called: Centoxin (TN)

Efficacy
* Antibacterial, Antiendotoxin

Classification
* Anatomical Therapeutic Chemical (ATC) classification > J ANTIINFECTIVES FOR SYSTEMIC USE > J06 IMMUNE SERA AND IMMUNOGLOBULINS > J06B IMMUNOGLOBULINS > J06BC Other immunoglobulins > J06BC01 Nebacumab

Comment
* Monoclonal antibody
* ATC code: J06BC01

Cross-references
* CAS: 138661-01-5
* PubChem: 47206851
